N-Monomethyl-2-aminoethylphosphonate
KEGG compound C05679
Also called: 2-Methylaminoethylphosphonate

[Properties]
* Formula: C3H10NO3P
* Exact mass: 139.0398
* Mol weight: 139.09

[Reactions]
* 2-Aminoethylphosphonate <=> N-Monomethyl-2-aminoethylphosphonate (R04250)
* N-Monomethyl-2-aminoethylphosphonate <=> N-Dimethyl-2-aminoethylphosphonate (R04925)
* N-Monomethyl-2-aminoethylphosphonate + Oxygen + H2O <=> Phosphonoacetaldehyde + Methylamine + Hydrogen peroxide (R13384, EC 1.5.3.27)
* N-Monomethyl-2-aminoethylphosphonate + Acceptor + H2O <=> Phosphonoacetaldehyde + Methylamine + Reduced acceptor (R13438, EC 1.5.99.16)

[Pathways]
* Phosphonate and phosphinate metabolism (map00440)

[Cross-references]
* PubChem: 7986
* NIKKAJI: J431.381J
